Enzyme: PTPN18
Organism: Homo sapiens
Modification: dephosphorylation
Protein name: Tyrosine-protein phosphatase non-receptor type 18

Substrates and sites (the sources may list a subunit or partner of the modifying enzyme):
1. ERBB2: Tyr1112 [SIGNOR; PMID 25081058]; Tyr1196 [SIGNOR; PMID 25081058]; Tyr1248 [SIGNOR; PMID 25081058]